# References for The Sweet; PQ-loop; Saliva; MtN3 (Sweet) Family (TC 2.A.123)

Bera, I. and J.B. Klauda. (2018). Structural Events in a Bacterial Uniporter Leading to Translocation of Glucose to the Cytosol. J. Mol. Biol. 430: 3337-3352.
Cao, Y., W. Liu, Q. Zhao, H. Long, Z. Li, M. Liu, X. Zhou, and L. Zhang. (2019). Integrative analysis reveals evolutionary patterns and potential functions of SWEET transporters in Euphorbiaceae. Int J Biol Macromol 139: 1-11.
Chen, L., M. Cai, J. Liu, X. Jiang, J. Liu, W. Zhenxing, Y. Wang, and Y. Li. (2024). Genome-wide identification and expression analyses of SWEET gene family reveal potential roles in plant development, fruit ripening and abiotic stress responses in cranberry ( Ait). PeerJ 12: e17974.
Chen, L.Q., B.H. Hou, S. Lalonde, H. Takanaga, M.L. Hartung, X.Q. Qu, W.J. Guo, J.G. Kim, W. Underwood, B. Chaudhuri, D. Chermak, G. Antony, F.F. White, S.C. Somerville, M.B. Mudgett, and W.B. Frommer. (2010). Sugar transporters for intercellular exchange and nutrition of pathogens. Nature 468: 527-532.
Chen, L.Q., X.Q. Qu, B.H. Hou, D. Sosso, S. Osorio, A.R. Fernie, and W.B. Frommer. (2012). Sucrose efflux mediated by SWEET proteins as a key step for phloem transport. Science 335: 207-211.
Chu, Z., B. Fu, H. Yang, C. Xu, Z. Li, A. Sanchez, Y.J. Park, J.L. Bennetzen, Q. Zhang, and S. Wang. (2006). Targeting xa13, a recessive gene for bacterial blight resistance in rice. Theor Appl Genet 112: 455-461.
Eom, J.S., L.Q. Chen, D. Sosso, B.T. Julius, I.W. Lin, X.Q. Qu, D.M. Braun, and W.B. Frommer. (2015). SWEETs, transporters for intracellular and intercellular sugar translocation. Curr. Opin. Plant Biol. 25: 53-62.
Fang, T., Y. Rao, M. Wang, Y. Li, Y. Liu, P. Xiong, and L. Zeng. (2022). Characterization of the Gene Family in Longan () and the Role of in Cold Tolerance. Int J Mol Sci 23:.
Fatima, U., D. Balasubramaniam, W.A. Khan, M. Kandpal, J. Vadassery, A. Arockiasamy, and M. Senthil-Kumar. (2023). AtSWEET11 and AtSWEET12 transporters function in tandem to modulate sugar flux in plants. Plant Direct 7: e481.
Feng CY., Han JX., Han XX. and Jiang J. (2015). Genome-wide identification, phylogeny, and expression analysis of the SWEET gene family in tomato. Gene. 573(2):261-72.
Ferrada, E. and G. Superti-Furga. (2022). A structure and evolutionary-based classification of solute carriers. iScience 25: 105096.
Filyushin, M.A., O.K. Anisimova, A.V. Shchennikova, and E.Z. Kochieva. (2023). Genome-Wide Identification, Expression, and Response to Infection of the Gene Family in Garlic ( L.). Int J Mol Sci 24:.
Gao, Y., Z.Y. Wang, V. Kumar, X.F. Xu, P. Yuan, X.F. Zhu, T.Y. Li, B.L. Jia, and Y.H. Xuan. (2017). Genome-wide identification of the SWEET gene family in wheat. Gene. [Epub: Ahead of Print]
Ge, Y.X., G.C. Angenent, P.E. Wittich, J. Peters, J. Franken, M. Busscher, L.M. Zhang, E. Dahlhaus, M.M. Kater, G.J. Wullems, and T. Creemers-Molenaar. (2000). NEC1, a novel gene, highly expressed in nectary tissue of Petunia hybrida. Plant J. 24: 725-734.
Guan, Y.F., X.Y. Huang, J. Zhu, J.F. Gao, H.X. Zhang, and Z.N. Yang. (2008). RUPTURED POLLEN GRAIN1, a member of the MtN3/saliva gene family, is crucial for exine pattern formation and cell integrity of microspores in Arabidopsis. Plant Physiol. 147: 852-863.
Gupta, A. and R. Sankararamakrishnan. (2018). dbSWEET: An Integrated Resource for SWEET Superfamily to Understand, Analyze and Predict the Function of Sugar Transporters in Prokaryotes and Eukaryotes. J. Mol. Biol. [Epub: Ahead of Print]
Gupta, A. and R. Sankararamakrishnan. (2024). Substrate selectivity and unique sequence signatures in SWEET/semiSWEET homologs of four taxonomic groups: Sequence analysis and phylogenetic studies. Proteins. [Epub: Ahead of Print]
Hamada, M., S. Wada, K. Kobayashi, and N. Satoh. (2005). Ci-Rga, a gene encoding an MtN3/saliva family transmembrane protein, is essential for tissue differentiation during embryogenesis of the ascidian Ciona intestinalis. Differentiation 73: 364-376.
Hamada, M., S. Wada, K. Kobayashi, and N. Satoh. (2007). Novel genes involved in Ciona intestinalis embryogenesis: characterization of gene knockdown embryos. Dev Dyn 236: 1820-1831.
Hao, L., X. Shi, S. Qin, J. Dong, H. Shi, Y. Wang, and Y. Zhang. (2023). Genome-wide identification, characterization and transcriptional profile of the SWEET gene family in Dendrobium officinale. BMC Genomics 24: 378.
Hu, B., H. Wu, W. Huang, J. Song, Y. Zhou, and Y. Lin. (2019). Gene Family in : Genome-Wide Identification, Expression and Substrate Specificity Analysis. Plants (Basel) 8:.
Jeena, G.S., S. Kumar, and R.K. Shukla. (2019). Structure, evolution and diverse physiological roles of SWEET sugar transporters in plants. Plant Mol. Biol. 100: 351-365.
Jia, B., L. Hao, Y.H. Xuan, and C.O. Jeon. (2018). New Insight Into the Diversity of SemiSWEET Sugar Transporters and the Homologs in Prokaryotes. Front Genet 9: 180.
Jia, B., X.F. Zhu, Z.J. Pu, Y.X. Duan, L.J. Hao, J. Zhang, L.Q. Chen, C.O. Jeon, and Y.H. Xuan. (2017). Integrative View of the Diversity and Evolution of SWEET and SemiSWEET Sugar Transporters. Front Plant Sci 8: 2178.
Jiang, L., C. Song, X. Zhu, and J. Yang. (2021). SWEET Transporters and the Potential Functions of These Sequences in Tea (). Front Genet 12: 655843.
Jiang, R., L. Wu, J. Zeng, K. Shah, R. Zhang, G. Hu, Y. Qin, and Z. Zhang. (2023). Identification of Family in Pitaya () and Key Roles of and in Sugar Accumulation. Int J Mol Sci 24:.
Kanno, Y., T. Oikawa, Y. Chiba, Y. Ishimaru, T. Shimizu, N. Sano, T. Koshiba, Y. Kamiya, M. Ueda, and M. Seo. (2016). AtSWEET13 and AtSWEET14 regulate gibberellin-mediated physiological processes. Nat Commun 7: 13245.
Khadgi, A., O. Zayed, C.H.D. Sagawa, F. Zhang, D.K. Seymour, and V.F. Irish. (2025). Mutations in the SWEET15 Sugar Transporter Gene Affect Response of Citrus to Huanglongbing Disease and Citrus Canker. Mol Plant Pathol 26: e70094.
Kuanyshev, N., A. Deewan, S.S. Jagtap, J. Liu, B. Selvam, L.Q. Chen, D. Shukla, C.V. Rao, and Y.S. Jin. (2021). Identification and analysis of sugar transporters capable of co-transporting glucose and xylose simultaneously. Biotechnol J e2100238. [Epub: Ahead of Print]
Kumawat, S., Y. Sharma, S. Vats, S. Sudhakaran, S. Sharma, R. Mandlik, G. Raturi, V. Kumar, N. Rana, A. Kumar, H. Sonah, and R. Deshmukh. (2022). Understanding the role of SWEET genes in fruit development and abiotic stress in pomegranate (Punica granatum L.). Mol Biol Rep 49: 1329-1339.
Latorraca, N.R., N.M. Fastman, A.J. Venkatakrishnan, W.B. Frommer, R.O. Dror, and L. Feng. (2017). Mechanism of Substrate Translocation in an Alternating Access Transporter. Cell 169: 96-107.e12.
Lee, Y., T. Nishizawa, K. Yamashita, R. Ishitani, and O. Nureki. (2015). Structural basis for the facilitative diffusion mechanism by SemiSWEET transporter. Nat Commun 6: 6112.
Liu, N., Z. Wei, X. Min, L. Yang, Y. Zhang, J. Li, and Y. Yang. (2023). Genome-Wide Identification and Expression Analysis of the Gene Family in Annual Alfalfa (). Plants (Basel) 12:.
Liu, T., Q. Cui, Q. Ban, L. Zhou, Y. Yuan, A. Zhang, Q. Wang, and C. Wang. (2023). Identification and expression analysis of the SWEET genes in radish reveal their potential functions in reproductive organ development. Mol Biol Rep. [Epub: Ahead of Print]
Narayanan, K.K., A.T. Weigle, L. Xu, X. Mi, C. Zhang, L.Q. Chen, E. Procko, and D. Shukla. (2024). Deep mutational scanning reveals sequence to function constraints for SWEET family transporters. bioRxiv.
Shlykov, M.A., W.H. Zheng, J.S. Chen, and M.H. Saier, Jr. (2012). Bioinformatic characterization of the 4-Toluene Sulfonate Uptake Permease (TSUP) family of transmembrane proteins. Biochim. Biophys. Acta. 1818: 703-717.
Takanaga, H. and W.B. Frommer. (2010). Facilitative plasma membrane transporters function during ER transit. FASEB J. 24: 2849-2858.
Tao, Y., L.S. Cheung, S. Li, J.S. Eom, L.Q. Chen, Y. Xu, K. Perry, W.B. Frommer, and L. Feng. (2015). Structure of a eukaryotic SWEET transporter in a homotrimeric complex. Nature 527: 259-263.
Wang, L., L. Yao, X. Hao, N. Li, W. Qian, C. Yue, C. Ding, J. Zeng, Y. Yang, and X. Wang. (2018). Tea plant SWEET transporters: expression profiling, sugar transport, and the involvement of CsSWEET16 in modifying cold tolerance in Arabidopsis. Plant Mol. Biol. 96: 577-592.
Wang, X., Z. Wang, X. Tang, J. Qin, X. Zhou, L. Gu, H. Bian, L. Sun, H. Huang, R. Yang, J. Wang, S. Wang, S. Chen, Z. Yang, and W. Zhao. (2025). The SlDOF9-SlSWEET17 Module: a Switch for Controlling Sugar Distribution Between Nematode Induced Galls and Roots in Tomato. Adv Sci (Weinh) e2501771. [Epub: Ahead of Print]
Wang, Y., F. Wu, R. Zou, M. Xu, H. Shan, B. Cheng, and X. Li. (2024). The maize sugar transporters ZmSWEET15a and ZmSWEET15b positively regulate salt tolerance in plants. Plant Physiol. Biochem 213: 108845.
Wu, Z., K.M. Soliman, J.J. Bolton, S. Saha, and J.N. Jenkins. (2008). Identification of differentially expressed genes associated with cotton fiber development in a chromosomal substitution line (CS-B22sh). Funct Integr Genomics 8: 165-174.
Xie, H., D. Wang, Y. Qin, A. Ma, J. Fu, Y. Qin, G. Hu, and J. Zhao. (2019). Genome-wide identification and expression analysis of SWEET gene family in Litchi chinensis reveal the involvement of LcSWEET2a/3b in early seed development. BMC Plant Biol 19: 499.
Xu Y., Tao Y., Cheung LS., Fan C., Chen LQ., Xu S., Perry K., Frommer WB. and Feng L. (2014). Structures of bacterial homologues of SWEET transporters in two distinct conformations. Nature. 515(7527):448-52.
Xu, Y., S. Liu, H. Sun, J. Zang, C. Zhang, W. Guo, and Z. Zhang. (2025). Sucrose transport gene FaSWEET9a regulated by FaDOF2 transcription factor promotes sucrose accumulation in strawberry. Plant Cell Rep 44: 138.
Xuan, Y.H., Y.B. Hu, L.Q. Chen, D. Sosso, D.C. Ducat, B.H. Hou, and W.B. Frommer. (2013). Functional role of oligomerization for bacterial and plant SWEET sugar transporter family. Proc. Natl. Acad. Sci. USA 110: E3685-3694.
Yang, B., A. Sugio, and F.F. White. (2006). Os8N3 is a host disease-susceptibility gene for bacterial blight of rice. Proc. Natl. Acad. Sci. USA 103: 10503-10508.
Yee, D.C., M.A. Shlykov, A. Västermark, V.S. Reddy, S. Arora, E.I. Sun, and M.H. Saier, Jr. (2013). The transporter-opsin-G protein-coupled receptor (TOG) superfamily. FEBS J. 280: 5780-5800.
Zhang, G., S.S. Liu, X.J. Yang, Y. Chen, L.L. Liu, and S.X. Guo. (2016). [Molecular cloning and characterization of a novel DoSWEET1 gene from Dendrobium officinale]. Yao Xue Xue Bao 51: 991-997.
Zhang, R., K. Niu, and H. Ma. (2020). Identification and Expression Analysis of the Gene Family from Under Abiotic Stresses. DNA Cell Biol 39: 1606-1620.
Zhu, L.Q., Z.K. Bao, W.W. Hu, J. Lin, Q. Yang, and Q.H. Yu. (2015). Cloning and functional analysis of goat SWEET1. Genet Mol Res 14: 17124-17133.